Automatic matches of the figure's words to Homo sapiens gene names (unchecked): MMP14, CCL5, CXCL12, FN1, EN1, MIF, PTPRZ1, CCR3, FYN, ITGAV, EGFR, AXL, CDH2, CXCR4, CCR4, CHUK, CSK, PRDX1, SHC1, RGS16, PAK1, JAK2, XIAP, ROCK1, RPSA, IKBKB, PRKCI, FSCN1, PRKCD, DDX3X, FTH1, RAF1, BCL2, VIM, MAPK3, IRS1, FASN, HSPA5, NOS3, MAPK1, HTT, ALDOA, SPHK1, STAT5B, STAT3, EPAS1, HIF1A, VHL, MYC, TP53, ABL1, NPM1, HDAC6, MTOR, CTNNB1, CCND1, CDKN1B, HNRNPA2B1, YAP1, FOXO3

Caption: (a) Using the NSR/rod PPC network pathway to highlight target interactions, downstream signaling cascades initiated via binding of candidate chemotactic factor SDF-1α to its CXCR4 receptor is shown to involve the canonical JAK-STAT pathway, which increases rates of migratory signaling molecule transcription. Freshly isolated P4 rod PPC CXCR4 expression is down-regulated (green with bold outline) relative to other cells in the light-damaged retina and migration activation is supported as a canonical function. (b) With downstream signaling following CXCR4 up-regulation (red) via ligand exposure, migratory signaling activation emerges with expression levels comparable to other migratory cell types in IPAs database. Enhanced activation is observed between CXCR4 and JAK-STAT (orange arrow) as well as with MIF activation of CXCR4. Further downstream signaling events reveal the involvement of hypoxia-inducible factor-1 alpha (HIF-1α) and nuclear factor-kb (NFKB1A) in regulating transcription of the CXCL12-CXCR4 pair which increase chemotaxis in damaged neural tissue.
Paper: Predicted molecular signaling guiding photoreceptor cell migration following transplantation into damaged retina. Uchenna John Unachukwu, et al. Sci Rep. 2016;6:22392. PMC4776098, Figure 2
Pathway figure: Predicted molecular signaling guiding photoreceptor cell migration following transplantation into damaged retina
